rno-miR-155-5p
Rattus norvegicus, miRTarBase

Content: experimentally tested microRNA to target interactions; genes are those of the organism named

Repressed targets with strong evidence (2):
- Agtr1b (angiotensin II receptor, type 1b): qRT-PCR, Western blot; PMID 27588076
- Mep1a (meprin A subunit alpha): Immunofluorescence, Immunohistochemistry (IHC), Luciferase reporter assay, qRT-PCR, Western blotting; PMID 31877411
